ERBB2+ERBB3
Organism: Homo sapiens
Identifier: complex of P04626_P21860

Regulation collected from pathway and interaction resources:
NRG1 (Pro-neuregulin-1, membrane-bound isoform) acts on ERBB2+ERBB3 [CellChatDB, DLRP, Guide2Pharma, HPMR, ICELLNET; PMID 11555649, 7514177, 7592681, 8702572, 9565587, 10214951]
NRG2 (Pro-neuregulin-2, membrane-bound isoform) acts on ERBB2+ERBB3 [CellChatDB, Guide2Pharma, HPMR; PMID 9168114, 9168115]
BTC (Probetacellulin) acts on ERBB2+ERBB3 [ICELLNET; PMID 9312020]
EGF (Pro-epidermal growth factor) acts on ERBB2+ERBB3 [ICELLNET; PMID 9312020]

Intercellular roles and location: adhesion, cell adhesion, cell surface, cell surface ligand, extracellular, intracellular, plasma membrane, plasma membrane transmembrane, receptor, transmembrane